MAPK4 (mitogen-activated protein kinase 4)
Signalling relations curated in SPIKE. Organism: Homo sapiens.

Member of: ERK (family)
Interacts with: GAB1 [PMID 9341187]; GAB2 [PMID 12008033]